# 2-Aminoadipic 2-Oxoadipic Aciduria (SMP0000719, PW000696)

Organism: Homo sapiens
Category: Disease

## Summary
2-Aminoadipic 2-oxoadipic aciduria is a disorder of lysine metabolism caused by a defective DHTKD1 gene. DHTKD1 is predicted to code for a component of a supercomplex similar to the 2-oxoglutarate dehydrogenase complex (OGDHc) which catalyzes the conversion of 2-oxoadipate into glutaryl-CoA. This disease is characterized by a large accumulation of 2-oxoadipate and 2-hydroxyadipate in the urine. Symptoms of the disease include mild to severe intellectual disability, developmental delay, ataxia, muscular hypotonia, and epilepsy. However, most cases are asymptomatic.

## Steps
1. Transport: L-Lysine [Extracellular Space] => L-Lysine [Cytoplasm]; transporter: Low affinity cationic amino acid transporter 2 (SLC7A2)
2. Transport: L-Lysine [Cytoplasm] => L-Lysine [Mitochondrion]; transporter: Mitochondrial ornithine transporter 2 (SLC25A2)
3. L-Lysine + Oxoglutaric acid + NADPH => Saccharopine + Water + NADP; enzyme: Alpha-aminoadipic semialdehyde synthase, mitochondrial (AASS); in Mitochondrion
4. NAD + Saccharopine + Water => L-Glutamic acid + Allysine + NADH; enzyme: Alpha-aminoadipic semialdehyde synthase, mitochondrial (AASS); in Mitochondrion
5. Transport: Allysine [Mitochondrion] => Allysine [Cytoplasm]
6. NAD + Water + Allysine => Aminoadipic acid + NADH; enzyme: Alpha-aminoadipic semialdehyde dehydrogenase (ALDH7A1); in Mitochondrion
7. Oxoglutaric acid + Aminoadipic acid <=> L-Glutamic acid + Oxoadipic acid; enzyme: Kynurenine/alpha-aminoadipate aminotransferase, mitochondrial (AADAT); in Mitochondrion
8. Coenzyme A + Oxoadipic acid => Carbon dioxide + Glutaryl-CoA; enzyme: Oxoglutarate dehydrogenase complex (DLST, DLD, DHTKD1); EC 1.2.4.2; in Mitochondrion
9. electron-transfer flavoprotein + Glutaryl-CoA => Carbon dioxide + Reduced electron-transfer flavoprotein + Crotonoyl-CoA; enzyme: Glutaryl-CoA dehydrogenase, mitochondrial (GCDH); EC 1.3.8.6; in Mitochondrion
10. Oxygen + L-Pipecolic acid => (S)-2,3,4,5-Tetrahydropiperidine-2-carboxylate + Hydrogen peroxide; enzyme: Peroxisomal sarcosine oxidase (PIPOX); in Peroxisome
11. Water + (S)-2,3,4,5-Tetrahydropiperidine-2-carboxylate <=> Allysine; spontaneous
12. 3-Hydroxybutyryl-CoA <=> Water + Crotonoyl-CoA; enzyme: Enoyl-CoA hydratase, mitochondrial (ECHS1); EC 4.2.1.17; in Mitochondrion
13. NAD + 3-Hydroxybutyryl-CoA => Acetoacetyl-CoA + Hydrogen Ion + NADH; enzyme: Hydroxyacyl-coenzyme A dehydrogenase, mitochondrial (HADH); EC 1.1.1.35; in Mitochondrion
14. 2 Acetyl-CoA <=> Acetoacetyl-CoA + Coenzyme A; enzyme: Acetyl-CoA acetyltransferase, mitochondrial (ACAT1); EC 2.3.1.9; in Mitochondrion

## Linked pathways
Citric Acid Cycle (SMP0000057) via Acetyl-CoA; Biotin Metabolism (SMP0000066) via L-Lysine

## Proteins
Enoyl-CoA hydratase, mitochondrial (ECHS1, P30084); Alpha-aminoadipic semialdehyde dehydrogenase (ALDH7A1, P49419); Acetyl-CoA acetyltransferase, mitochondrial (ACAT1, P24752); Peroxisomal sarcosine oxidase (PIPOX, Q9P0Z9); Hydroxyacyl-coenzyme A dehydrogenase, mitochondrial (HADH, Q16836); Kynurenine/alpha-aminoadipate aminotransferase, mitochondrial (AADAT, Q8N5Z0); Alpha-aminoadipic semialdehyde synthase, mitochondrial (AASS, Q9UDR5); Dihydrolipoyllysine-residue succinyltransferase component of 2-oxoglutarate dehydrogenase complex, mitochondrial (DLST, P36957); Mitochondrial ornithine transporter 2 (SLC25A2, Q9BXI2); Low affinity cationic amino acid transporter 2 (SLC7A2, P52569); Probable 2-oxoglutarate dehydrogenase E1 component DHKTD1, mitochondrial (DHTKD1, Q96HY7); Dihydrolipoyl dehydrogenase, mitochondrial (DLD, P09622); Glutaryl-CoA dehydrogenase, mitochondrial (GCDH, Q92947)

## Metabolites
(S)-2,3,4,5-Tetrahydropiperidine-2-carboxylate; 3-Hydroxybutyryl-CoA; Acetoacetyl-CoA; Acetyl-CoA; Allysine; Aminoadipic acid; Carbon dioxide; Coenzyme A; Crotonoyl-CoA; Glutaryl-CoA; Hydrogen Ion; Hydrogen peroxide; L-Glutamic acid; L-Lysine; L-Pipecolic acid; NAD; NADH; NADP; NADPH; Oxoadipic acid; Oxoglutaric acid; Oxygen; Reduced electron-transfer flavoprotein; Saccharopine; Water; electron-transfer flavoprotein

## References
PMID 23141293, PMID 28545977, PMID 10775527, PMID 12853948, PMID 463877, PMID 20207735, PMID 17068770, PMID 8088832, PMID 12126930, PMID 14702039